MNXR155975: reaction in the MetaNetX namespace

Reaction: (2E)-dodec-2-enoyl-[acp] + NADPH = Dodecanoyl-[acp] + NADP(+)
Not balanced or not checked.
Compounds:
- (2E)-dodec-2-enoyl-[acp] (MNXM1092906; biggM:dodec2enacp)
- NADPH (MNXM738702; chebi:57783), C21H26N7O17P3, charge -4, SMILES NC(=O)C1=CN([C@@H]2O[C@H](COP(=O)([O-])OP(=O)([O-])OC[C@H]3O[C@@H](N4C=NC5=C4N=CN=C5N)[C@H](OP(=O)([O-])[O-])[C@@H]3O)[C@@H](O)[C@H]2O)C=CC1
- Dodecanoyl-[acp] (MNXM1092908; biggM:dodecacp)
- NADP(+) (MNXM5; chebi:58349), C21H25N7O17P3, charge -3, SMILES NC(=O)C1=CC=C[N+]([C@@H]2O[C@H](COP(=O)([O-])OP(=O)([O-])OC[C@H]3O[C@@H](N4C=NC5=C4N=CN=C5N)[C@H](OP(=O)([O-])[O-])[C@@H]3O)[C@@H](O)[C@H]2O)=C1

The same reaction in each source database:
- BiGG DODEC1: Nicotinamide adenine dinucleotide phosphate + Dodecanoyl-[acp] = H+ + Nicotinamide adenine dinucleotide phosphate - reduced + (2E)-dodec-2-enoyl-[acp]
